Pathway figure: Application of stem cells and exosomes in the treatment of intracerebral hemorrhage: an update
Paper: Application of stem cells and exosomes in the treatment of intracerebral hemorrhage: an update. Jian-feng Zhou, et al. Stem Cell Res Ther. 2022;13:281. PMC9241288, F2
Candidate Homo sapiens genes, from OCR of the figure and alias matching: MSC, MT-CO2, BDNF, VEGFA, AQP4, CD44, GDNF

Caption: The mechanisms of mesenchymal stem cell therapy for ICH. A After ICH occurs, it can cause brain edema through the MAPK signaling pathway. Macrophages can also cause brain tissue edema by secreting cytokines such as TNF-α, IL-1β, and IL-6. In addition to directly inhibiting the above two methods, MSCs can also secrete BDNF to relieve cerebral edema. TNF-α secreted by macrophages can act on MSCs with the help of TNFR-1 and finally increase the level of Prostaglandin E2 (PGE2) through the NF-κB signaling pathway. PGE2 binds to EP2/EP4 on the surface of macrophages to promote IL-10 secretion, thereby inhibiting inflammation. MSCs can directly increase the expression of growth-associated protein-43 (GAP-43) through ERK1/2, thereby exerting neuroprotective effects. B Damaged tissue stimulates inflammatory cells (macrophages, astrocytes) to increase peroxynitrite (ONOO–), a strong oxidant, levels through signal pathways. Increased ONOO– can directly damage tight junction proteins and can also promote the production of Matrix metalloproteinase-9 (MMP-9) and damage tight junction proteins, ultimately leading to the blood–brain barrier BBB damage. TIMP-1 as a MMP inhibitor can inhibit MMP activation, but increasing ONOO– can also inhibit the biological effects of TIMP-1. ONOO– can also inhibit sodium potassium pump and cell metabolism to damage BBB. MSCs can secrete TSG-6, which inhibits the NF-κB signaling pathway through CD44, thereby inhibiting subsequent biological processes to improve damaged BBB
